# Proline dehydrogenase 1, mitochondrial (PRODH, UniProt O43272)

Organism: Homo sapiens
Cofactors: FAD
EC: 1.5.5.2

## Function
Converts proline to delta-1-pyrroline-5-carboxylate.

## Reactions catalysed
1-Pyrroline-5-carboxylic acid <=> L-Proline
4-Hydroxyproline <=> Pyrroline hydroxycarboxylic acid
4-Hydroxy-L-glutamic acid <=> L-4-Hydroxyglutamate semialdehyde